[2-(trimethylamino)ethyl]phosphonate dioxygenase
Rhea reaction RHEA:11380

Enzyme classification: EC 1.14.11.72, [2-(trimethylamino)ethyl]phosphonate dioxygenase
Equation: [2-(trimethylamino)ethyl]phosphonate + 2-oxoglutarate + O2 = [(1R)-1-hydroxy-2-(trimethylamino)ethyl]phosphonate + succinate + CO2
Left side:
- [2-(trimethylamino)ethyl]phosphonate [[2-(trimethylamino)ethyl]phosphonate zwitterion]: CHEBI:149625; formula C5H14NO3P, charge 0; SMILES C[N+](C)(C)CCP(=O)([O-])O
- 2-oxoglutarate [2-oxoglutarate(2−)]: CHEBI:16810; formula C5H4O5, charge -2; SMILES O=C([O-])CCC(=O)C(=O)[O-]
- O2 [dioxygen]: CHEBI:15379; formula O2, charge 0; SMILES O=O
Right side:
- [(1R)-1-hydroxy-2-(trimethylamino)ethyl]phosphonate [[(1R)-1-hydroxy-2-(trimethylamino)ethyl]phosphonate zwitterion]: CHEBI:149626; formula C5H14NO4P, charge 0; SMILES C[N+](C)(C)C[C@H](O)P(=O)([O-])O
- succinate [succinate(2−)]: CHEBI:30031; formula C4H4O4, charge -2; SMILES O=C([O-])CCC(=O)[O-]
- CO2 [carbon dioxide]: CHEBI:16526; formula CO2, charge 0; SMILES O=C=O
Reaction SMILES (left to right): C[N+](C)(C)CCP(=O)([O-])O.O=C([O-])CCC(=O)C(=O)[O-].O=O>>C[N+](C)(C)C[C@H](O)P(=O)([O-])O.O=C([O-])CCC(=O)[O-].O=C=O
Status: approved, chemically balanced.
Cross-references: MetaCyc RXN-21275

Enzymes curated in Swiss-Prot (1 proteins, 1 organisms):
- Leisingera caerulea (Phaeobacter caeruleus): tmpA, [2-(trimethylamino)ethyl]phosphonate dioxygenase (A0A4V8H042; physiological direction left-to-right; experimental; PMID:30789718)

Literature: PMID:30789718
